Phenylalanine metabolism in an organism that the file does not name
Subsystem of OptFlux repository model iAP358, a genome-scale metabolic model of an organism that the file does not name. It holds 9 reactions.

- phenylpyruvate → CO2 + phenylacetaldehyde in the cytoplasm. pdc, no gene assigned.
- phenylacetaldehyde + H2O + NAD(+) → phenylacetate + H(+) + NADH in the cytoplasm. unk, no gene assigned.
- phenylpyruvate + H(+) + NADH → phenyllactate + NAD(+) in the cytoplasm. unk, no gene assigned.
- indol-3-pyruvate + L-phenylalanine ⇌ L-tryptophan + phenylpyruvate in the cytoplasm. araT, no gene assigned.
- 4-methylthio 2-oxobutyrate + L-phenylalanine ⇌ phenylpyruvate + L-methionine in the cytoplasm. araT, no gene assigned.
- L-phenylalanine + 4-hydroxyphenylpyruvate ⇌ L-tyrosine + phenylpyruvate in the cytoplasm. araT, no gene assigned.
- phenylpyruvate + L-glutamate ⇌ 2-oxoglutarate + L-phenylalanine in the cytoplasm. araT, no gene assigned.
- L-phenylalanine + 4-methyl-2-oxopentanoate ⇌ L-leucine + phenylpyruvate in the cytoplasm. araT, no gene assigned.
- 3-methyl-2-oxopentanoate + L-phenylalanine ⇌ phenylpyruvate + L-isoleucine in the cytoplasm. araT, no gene assigned.